EC 2.7.11.25: mitogen-activated protein kinase kinase kinase

Reaction catalysed:
- L-seryl-[protein] + ATP = O-phospho-L-seryl-[protein] + ADP + H(+)
- L-threonyl-[protein] + ATP = O-phospho-L-threonyl-[protein] + ADP + H(+)
Other names: MAP3K; MAP kinase kinase kinase; MAPKKK; MEKK; MEK kinase; MLK-like mitogen-activated protein triple kinase; MLTK
Comments:
- This enzyme phosphorylates and activates its downstream protein kinase, EC 2.7.12.2, but requires MAPKKKK for activation.
- Some members of this family can be activated by p21-activated kinases (PAK/STE20) or Ras.
- While c-Raf and c-Mos activate the classical MAPK/ERK pathway, MEKK1 and MEKK2 preferentially activate the c-Jun N-terminal protein kinase(JNK)/stress-activated protein kinase (SAPK) pathway.
- Mitogen-activated protein kinase (MAPK) signal transduction pathways are among the most widespread mechanisms of cellular regulation.
- Mammalian MAPK pathways can be recruited by a wide variety of stimuli including hormones (e.g. insulin and growth hormone), mitogens (e.g. epidermal growth factor and platelet-derived growth factor), vasoactive peptides (e.g. angiotensin-II and endothelin), inflammatory cytokines of the tumor necrosis factor (TNF) family and environmental stresses such as osmotic shock, ionizing radiation and ischemeic injury.
- Formerly EC 2.7.1.37.
Class: Transferases (EC 2.-.-.-) > Transferring phosphorus-containing groups (EC 2.7.-.-) > Protein-serine/threonine kinases (EC 2.7.11.-)
Rhea reactions: L-seryl-[protein] + ATP = O-phospho-L-seryl-[protein] + ADP + H(+) (RHEA:17989); L-threonyl-[protein] + ATP = O-phospho-L-threonyl-[protein] + ADP + H(+) (RHEA:46608)
Cofactors recorded on its proteins: Mg(2+) (54)

Swiss-Prot proteins (81 in 18 organisms):
- Arabidopsis thaliana (Mouse-ear cress): ANP1 (O22040), MAPKKK17 (O80888), MAPKKK18 (Q9ZVP5), MEKK1 (Q39008), MAPKKK20 (Q9SND6), ANP2 (Q9FZ36), MAPKKK3 (F4HRJ4), ANP3 (O22042), MAPKKK5 (Q9C5H5), MEKK3 (Q9M0T3), YDA (Q9CAD5)
- Bos taurus (Bovine): MAP3K13 (A7MBB4), MAP3K7 (A2VDU3)
- Caenorhabditis briggsae: dlk-1 (A8X775), mom-4 (A8WWX1)
- Caenorhabditis elegans: dlk-1 (O01700), zak-1 (H2KZW3), mlk-1 (A0A0K3AV08), mom-4 (Q9XTC6), nsy-1 (Q21029)
- Dictyostelium discoideum (Social amoeba): mkkA (Q54R82)
- Drosophila melanogaster (Fruit fly): Takl1 (P83104), Tak1 (Q9V3Q6), slpr (Q95UN8)
- Homo sapiens (Human): MAP3K10 (Q02779), MAP3K11 (Q16584), MAP3K12 (Q12852), MAP3K13 (O43283), MAP3K14 (Q99558), MAP3K15 (Q6ZN16), MAP3K1 (Q13233), MAP3K20 (Q9NYL2), MAP3K21 (Q5TCX8), MAP3K2 (Q9Y2U5), MAP3K3 (Q99759), MAP3K4 (Q9Y6R4), MAP3K5 (Q99683), MAP3K6 (O95382), MAP3K7 (O43318), MAP3K8 (P41279), MAP3K9 (P80192)
- Mus musculus (Mouse): Map3k10 (Q66L42), Map3k11 (Q80XI6), Map3k12 (Q60700), Map3k13 (Q1HKZ5), Map3k14 (Q9WUL6), Map3k15 (A2AQW0), Map3k1 (P53349), Map3k20 (Q9ESL4), Map3k21 (Q8VDG6), Map3k2 (Q61083), Map3k3 (Q61084), Map3k4 (O08648), Map3k5 (O35099), Map3k6 (Q9WTR2), Map3k7 (Q62073), Map3k8 (Q07174), Map3k9 (Q3U1V8)
- Nicotiana tabacum (Common tobacco): NPK1 (Q40541)
- Physcomitrium patens (Spreading-leaved earth moss) (Physcomitrella patens): MEKK1a (A9SY39), MEKK1b (A9RVK2)
- Pongo abelii (Sumatran orangutan) (Pongo pygmaeus abelii): MAP3K13 (Q5R8X7), MAP3K7 (Q5RFL3)
- Rattus norvegicus (Rat): Map3k10 (D3ZG83), Map3k11 (Q66HA1), Map3k12 (Q63796), Map3k1 (Q62925), Map3k7 (P0C8E4), Map3k8 (Q63562)
- Saccharomyces cerevisiae (strain ATCC 204508 / S288c) (Baker's yeast): SSK2 (P53599), STE11 (P23561)
- Saccharomyces cerevisiae (strain AWRI1631) (Baker's yeast): STE11 (B5VNQ3)
- Saccharomyces cerevisiae (strain YJM789) (Baker's yeast): STE11 (A7A1P0)
- Schizosaccharomyces pombe (strain 972 / ATCC 24843) (Fission yeast): byr2 (P28829), mkh1 (Q10407), win1 (O74304), wis4 (O14299)
- Verticillium dahliae (strain VdLs.17 / ATCC MYA-4575 / FGSC 10137) (Verticillium wilt): VST11 (G2X6P0)
- Xenopus laevis (African clawed frog): map3k13-a (A7J1T2), map3k13-b (A7J1T0), map3k10 (Q7T2V3)
